Pathway: L-valine biosynthesis
Organism: Geobacter metallireducens (strain ATCC 53774 / DSM 7210 / GS-15)

Class: Amino-acid biosynthesis

Sub-pathway: L-valine from pyruvate
Step 2 of 4: Ketol-acid reductoisomerase (NADP(+)), gene ilvC (Gmet_1262), UniProt Q39W76, EC 1.1.1.86
  (2R)-2,3-dihydroxy-3-methylbutanoate + NADP(+) = (2S)-2-acetolactate + NADPH + H(+) [RHEA:22068]
  (2R,3R)-2,3-dihydroxy-3-methylpentanoate + NADP(+) = (S)-2-ethyl-2-hydroxy-3-oxobutanoate + NADPH + H(+) [RHEA:13493]
  Cofactors: Mg(2+)
  Evidence for the pathway: by sequence model
Step 3 of 4: Dihydroxy-acid dehydratase, gene ilvD (Gmet_1259), UniProt Q39W79, EC 4.2.1.9
  (2R)-2,3-dihydroxy-3-methylbutanoate => 3-methyl-2-oxobutanoate + H2O [RHEA:24809]
  (2R,3R)-2,3-dihydroxy-3-methylpentanoate => (S)-3-methyl-2-oxopentanoate + H2O [RHEA:27694]
  Cofactors: [2Fe-2S] cluster, Mg(2+)
  Function: Functions in the biosynthesis of branched-chain amino acids. Catalyzes the dehydration of (2R,3R)-2,3-dihydroxy-3-methylpentanoate (2,3-dihydroxy-3-methylvalerate) into 2-oxo-3-methylpentanoate (2-oxo-3-methylvalerate) and of (2R)-2,3-dihydroxy-3-methylbutanoate (2,3-dihydroxyisovalerate) into 2-oxo-3-methylbutanoate (2-oxoisovalerate), the penultimate precursor to L-isoleucine and L-valine, respectively.
  Evidence for the pathway: by sequence model
